# bZIP transcription factor complex, BACH2-BACH2
Organism: Homo sapiens
Complex Portal accession: CPX-2487
Assembly: Heterodimer

Transcription factor complex which binds to a specific DNA consensus sequence to regulate transcription. Active as a transcriptional repressor during specific stages of B-cell development and in neuronal cells. Modulates class-switch recombination during the differentiation of mature B cells to antibody-secreting plasma cells and it is also an important regulator of apoptotic responses to oxidative stress.

Properties: Dimerization is mediated by the basic leucine-zipper (bZIP) 60-80 amino acid domain, consisting of a highly conserved DNA binding basic region and a more diversified leucine zipper dimerization region. The latter domain adopts an alpha helical structure where leucine, or leucine-like, side chains line up on the same side of the helix and interact with the alpha helix of the leucine zipper of the other family member to enable dimer formation. DNA binding specificity appears to be linked to low-affinity binding sites which guide transcription factors to their cognate target sites. BACH2 also contains an n-terminal BTB/POZ domain dimerization domain, an alpha-helical structure containing a cysteine residue that is capable of forming a disulphide bond with its opposite partner

Gene Ontology: negative regulation of transcription by RNA polymerase II (GO:0000122); nucleus (GO:0005634); RNA polymerase II transcription regulatory region sequence-specific DNA binding (GO:0000977); DNA-binding transcription repressor activity, RNA polymerase II-specific (GO:0001227); RNA polymerase II transcription regulator complex (GO:0090575)

Components:
1. BACH2 (Transcription regulator protein BACH2, UniProt Q9BYV9), 2 copies

PDB structures: 3OHV, 3OHU
Evidence: physical interaction evidence used in manual assertion (ECO:0000353); wwpdb:3OHU
References: PMID 23661758, PMID 28186491, PMID 27052415, PMID 22194330